Lipid rafts as viral entry routes and immune platforms: A double-edged sword in SARS-CoV-2 infection?
Lipid rafts as viral entry routes and immune platforms: A double-edged sword in SARS-CoV-2 infection?. Rossana Roncato, et al. Biochim Biophys Acta Mol Cell Biol Lipids. 2022 Jun;1867(6):159140-159140. PMC8894694, F4

Potential mechanisms linking lipid rafts to the pathogenesis of COVID-19.In this scenario, SARS-CoV-2 may enter target cells via binding of ACE2, which is located in lipid rafts, or via caveolae-mediated endocytosis, which also occurs in raft compartments of the plasma membrane. The lipid and protein composition of rafts is critical for the subsequent transport of viruses to endosomes and lysosomes. The raft-associated protein cav-1 can inhibit eNOS in endothelial cells and the subsequent production of NO, which plays an important role in inflammation. Lipid rafts and cholesterol in the endosomal membrane may enhance TLR7 activity and promote nuclear translocation of NF-kB via the MYD88 pathway. This event leads to transcription of genes encoding the pro-inflammatory cytokines pro-IL-1β, IL-6, and TNF-α. Importantly, cav-1 may bind miR-138, which suppresses the NF-kB-mediated pathway. Moreover, lipid rafts in the mitochondrial membrane may contribute to autophagy and oxidative stress, both of which occur in infected cells. Lipid rafts in the plasma membrane of immune cells also harbor important protein complexes involved in the immune response, such as receptors for pathogens, antigens or cytokines or costimulatory molecules. Rafts also regulate the activity of TACE, a transmembrane enzyme that generates truncated forms of cytokine receptors. Cholesterol depletion in the immune synapse may profoundly alter the ability of cells to counteract SARS-CoV-2 infection and promote the improper generation of a dysfunctional immune response, characteristics of the most severe outcomes of COVID-19.Abbreviations: ACE2: angiotensin-converting enzyme 2; BCR: B cell receptor; cav-1: caveolin 1; CD28: Cluster of Differentiation 28; CHO: cholesterol; CKs: cytokines; eNOS: endothelial enzyme nitric oxide synthase; ER: endoplasmic reticulum; IkB: inhibitors-of-kappaB; IL-6: interleukin 6; IL6R: interleukin-6 receptor; miR: microRNA; MYD88: myeloid differentiation primary response 88; NFkB: nuclear factor kappa-light-chain-enhancer of activated B cells; NO: nitric oxide; P: phosphorylation; pro-IL1β: pro-interleukin 1 beta; T17: T helper 17 cell; TACE: tumor necrosis factor-alpha converting enzyme; TCR: T cell receptor; TLR7: Toll-like receptor; TNFR: tumor necrosis factor receptor; TNF-α: tumor necrosis factor alpha; Treg: Regulatory T cell.

Candidate Homo sapiens genes, from OCR of the figure and alias matching: TLR7, ACE2, CAV1, MYD88, IK, CD28, BCR
